Swarming (part 2 of 2)

Organism: Bacillus subtilis 168
Source: SubtiWiki functional category

Genes and their functions (part 2 of 2):
- greA (BSU_27320): transcription elongation
   product: transcription elongation factor
   reaction: resolves stalled RNA polymerase at promoter or promoter-proximal regions; required for repair of DNA lesions during growth [PMID 32041798]; promotes error-prone DNA repair during stress to promote genetic diversity [PMID 32041798]
   localization: uniformly distributed throughout the nucleoid [PMID 16707701, 21515770]
- gsaB (BSU_08710): biosynthesis of heme, modification of efp
   product: glutamate-1-semialdehyde aminotransferase
   EC: 5.4.3.8
   reaction: (S)-4-amino-5-oxopentanoate => 5-aminolevulinate (according to UniProt)
   cofactors: pyridoxal phosphate (attached to Lys-267) (according to UniProt)
   modification: pyridoxal phosphate attached to Lys-267 (according to UniProt)
   localization: cytoplasm (according to Swiss-Prot)
- gtaB (BSU_35670): biosynthesis of teichoic acid
   product: UTP-glucose-1-phosphate uridylyltransferase
   EC: 2.7.7.9
   reaction: produces UDP-glucose from UTP and glucose-1-phosphate [PMID 33556370]
   modification: phosphorylated on Arg-76 [PMID 22517742]; phosphorylated on ser/ thr/ tyr [PMID 16493705]
- hag (BSU_35360): motility and chemotaxis
   product: flagellin protein
   localization: extracellular (no signal peptide), major component of the secretome [PMID 18957862]; membrane [PMID 18763711]
- ksgA (BSU_00420): rRNA maturation
   product: rRNA adenine dimethyltransferase
   EC: 2.1.1.-
   reaction: adenosine1518/adenosine1519 in 16S rRNA + 4 S-adenosyl-L-methionine => 4 H+ + N6-dimethyladenosine1518/N6-dimethyladenosine1519 in 16S rRNA + 4 S-adenosyl-L-homocysteine (according to UniProt)
   localization: cytoplasm (according to UniProt)
- lpdV (BSU_24060): utilization of branched-chain keto acids
   product: 2-oxoisovalerate dehydrogenase (E3 subunit, dihydrolipoamide dehydrogenase)
   EC: 1.8.1.4
   reaction: (R)-N6-dihydrolipoyl-L-lysyl-[protein] + NAD+ => (R)-N6-lipoyl-L-lysyl-[protein] + H+ + NADH (according to UniProt)
   cofactors: FAD (according to UniProt)
- mecA (BSU_11520): control of comK degradation, regulation of competence
   product: adaptor protein
   reaction: recruits protein for degradation by clpC-clpP [PMID 12598648]; inhibits transcription activation of spo0A-P (in complex with clpC) [PMID 29446505]
- minJ (BSU_35220): cell division site selection
   product: topological determinant of cell division
   reaction: The Min system prevents minicell formation adjacent to recently completed division sites by promoting the disassembly of the cytokinetic ring, thereby ensuring that cell division occurs only once per cell cycle  [PMID 20352045]; required for oriC placement during spore development [PMID 27059541]
   localization: forms rings at the division septum [PMID 22108385]; cell membrane [PMID 23264578]
- motA (BSU_13690): Motility and chemotaxis
   product: flagellar stator subunit
   effectors: the interaction with motI inhibits motA activity [PMID 22821967]
   localization: anchored to the cell wall, extending through the cell membrane [PMID 29196522]
- motB (BSU_13680): Motility and chemotaxis
   product: flagellar stator subunit
   modification: protonation of Asp-24 is essential for torque generation [PMID 23888912, 9573160]
   localization: anchored to the cell wall, extending through the cell membrane [PMID 29196522]
- pdeH (BSU_31740): degradation of c-di-GMP
   product: c-di-GMP degrading phosphodiesterase
   EC: 3.1.3.71
   reaction: degradation of c-di-GMP [PMID 23893111]
- pgcA (BSU_09310): interconversion of glucose 6-phosphate and alpha-glucose 1-phosphate
   product: alpha-phosphoglucomutase
   EC: 5.4.2.2
   reaction: α-D-glucose 1-phosphate => α-D-glucose 6-phosphate (according to UniProt); D-glucosamine 6-phosphate => α-D-glucosamine 1-phosphate (secondary activity, this activity is increased by a G47S mutation) [PMID 31589605]
   modification: phosphorylated on ser/ thr/ tyr [PMID 16493705], [PMID 17726680]
- pnpA (BSU_16690): DNA repair, competence development, RNA degradation
   product: polynucleotide phosphorylase (PNPase)
   EC: 2.7.7.8
   reaction: 3'-5' exoribonuclease, RNase; PNPase degrades the trp mRNA from RNA-TRAP complex; degradation of the slrA mRNA from the 3' end, through the rho-dependent terminator [PMID 26857544]; involved in double-strand break (DSB) repair via homologous recombination (HR) or non-homologous end-joining (NHEJ) [PMID 21859751]; degrades ssDNA (3' - 5') (stimulated by recA, inhibited by ssbA) [PMID 21859751]; can polymerize ssDNA at a free 3' OH end, stimulated by recN [PMID 21859751]; phosphate + RNA(n+1) => ribonucleoside 5'-diphosphate + RNA(n) (according to UniProt)
   localization: cytoplasm (homogeneous) [PMID 27708634]
- prmC (BSU_37000): peptide release factor methylation
   product: N5-glutamine methyltransferase
   EC: 2.1.1.297
   reaction: L-glutaminyl-[peptide chain release factor] + S-adenosyl-L-methionine => H+ + N5-methyl-L-glutaminyl-[peptide chain release factor] + S-adenosyl-L-homocysteine (according to UniProt)
- rho (BSU_37080): transcriptional termination
   product: transcriptional termination protein
   reaction: binds to RNA sites (rut sites) to facilitate transcription termination (see Table S4 of Delaleau et al. for a list of all 600 rut sites) [PMID 40808302]; prevents the formation of antiterminator-like RNA structures that could otherwise compete with the terminator hairpin [PMID 36154805]
- ricA (BSU_17020): control of RNase Y activity, see Targets of the Y complex
   product: subunit of the regulatory iron-sulfur containing ricA-ricF-ricT complex
   reaction: the ricA-ricF-ricT complex acts as specificity factor for RNase Y-dependent processing of polycistronic mRNAs, see Targets of the Y complex [PMID 29794222]; the ricA-ricF-ricT complex stimulates spo0A phosphorylation in the phosphorelay [PMID 27501195]
   cofactors: one 4Fe-4S cluster (contributes to the co-ordination of the cluster (with ricF and ricT)) [PMID 31530674]
   localization: cytoplasm [PMID 35326384, 27501195]
- ricF (BSU_14990): control of RNase Y activity, see Targets of the Y complex
   product: subunit of the regulatory iron-sulfur containing ricA-ricF-ricT complex
   reaction: the ricA-ricF-ricT complex acts as specificity factor for RNase Y-dependent processing of polycistronic mRNAs, see Targets of the Y complex [PMID 29794222]; the ricA-ricF-ricT complex stimulates spo0A phosphorylation in the phosphorelay [PMID 27501195]
   cofactors: one 4Fe-4S cluster (contributes to the co-ordination of the cluster (with ricA and ricT)) [PMID 31530674]
   localization: cytoplasm [PMID 35326384, 27501195]
- ricT (BSU_00320): control of RNase Y activity, see Targets of the Y complex
   product: subunit of the regulatory iron-sulfur containing ricA-ricF-ricT complex
   reaction: the ricA-ricF-ricT complex acts as specificity factor for RNase Y-dependent processing of polycistronic mRNAs, see Targets of the Y complex [PMID 29794222]; the ricA-ricF-ricT complex stimulates spo0A phosphorylation in the phosphorelay [PMID 27501195]
   cofactors: two 4Fe-4S clusters (fully co-ordinates one cluster and contributes to the co-ordination of the second (with ricA and ricF)) [PMID 31530674, 28295778]
   localization: cytoplasm [PMID 35326384, 27501195]; cell membrane [PMID 35326384]; cell periphery, depending on RNase Y [PMID 29794222]
- rnhC (BSU_28620): endonucleolytic cleavage of RNA in RNA-DNA hybrid molecules, processing of R-loops, maturation of Okazaki fragments
   product: Mn2+-dependent RNase HIII
   EC: 3.1.26.4
   reaction: maturation of Okazaki fragments (removal of RNA) (together with DNA polymerase I) [PMID 30670546]; Endonucleolytic cleavage to 5'-phosphomonoester (according to UniProt)
   cofactors: Mn2+ [PMID 29084857]
   localization: recruited to the replication forks [PMID 39195267]
- rnr (BSU_33610): nonspecific degradation of rRNA
   product: exoribonuclease RNase R (EC 3.1.-.-)
   reaction: 3'-5'-exoribonuclease; Exonucleolytic cleavage in the 3'- to 5'-direction to yield nucleoside 5'-phosphates (according to UniProt)
- rsiX (BSU_23090): control of sigX activity
   product: anti-sigX
   localization: cell membrane (according to UniProt)
- secDF (BSU_27650): protein secretion
   product: preprotein translocase subunit (ATPase)
   localization: membrane [PMID 18763711]
- sigD (BSU_16470): regulation of flagella, motility, chemotaxis and autolysis
   product: RNA polymerase sigma factor SigD
   effectors: interaction with flgM inhibits SigD activity [PMID 10207036]
- sinR (BSU_24610): control of biofilm formation
   product: transcriptional regulator (Xre family)
   reaction: transcription regulator of biofilm genes, acts as a true repressor of the tapA-sipW-tasA operon and as an anti-activator (prevents binding of the activator protein remA) of the epsA-epsB-epsC-epsD-epsE-epsF-epsG-epsH-epsI-epsJ-epsK-epsL-epsM-epsN-epsO operon [PMID 23646920]
   effectors: sinI and slrA are antagonists to sinR [PMID 19788541]; slrR is an antagonist of sinR, but also acts as cofactor for sinR resulting in binding to sites within the fliE and fliI open reading frames and to premature stopp of transcription elongation [PMID 39869797, 20351052]
- slrA (BSU_38229): control of motility and biofilm formation
   product: antagonist of sinR and slrR
   reaction: binding of sinR resulting in induction of sinR-repressed genes and operons [PMID 19788541]
   effectors: slrR inhibits activity of slrA (i. e. binding to sinR) [PMID 19788541]
- slrR (BSU_34380): regulation of initiation of biofilm formation and of autolysis
   product: transcriptional regulator (Xre family), slrA antagonist
   reaction: slrR binds to and inhibits the activity of slrA, slrA indirectly stimulates the synthesis of slrR by interacting with sinR; slrR can bind to sinR and sinR directly represses the transcription of slrR; slrR indirectly derepresses its own gene. The heterocomplex of slrR-sinR binds within the fliE and fliI open reading frames to prevent transcription elongation [PMID 40187681, 19788541, 20923420, 20351052]; repression of transcription of  lytA-lytB-lytC and lytF [PMID 20351052]; autocleavage [PMID 20923420]
   effectors: interaction with sinR triggers binding of SlrR to the promoters of lytA-lytB-lytC and lytF, resulting in their repression [PMID 20351052]
   modification: subject to self-cleavage via a LexA-like autopeptidase, this involves clpC and requires degU [PMID 26819068, 20923420]
- spxH (BSU_11550): stimulation of spx degradation
   product: adaptor protein
   reaction: adaptor protein for clpX-clpP-catalyzed spx degradation [PMID 19074380]
   cofactors: contains Zn atoms (coordinated by the N-terminal His-rich region) [PMID 19074380]
   effectors: spxH aggregates under stress conditions, resulting in the inability to bind to spx, and therefore in stabilization of spx [PMID 37330636, 25353645]; Zn atom is released upon treatment with strong oxidants [PMID 19074380]; interaction with yirB inhibits the formation of a complex with spx [PMID 21378193]
   localization: cytosolic protein; aggregates localize at nucleoid-free regions of the cell [PMID 37330636]; associated with injected phage DNA through its DNA-binding domain [PMID 40644298]
- srfAA (BSU_03480): antibiotic synthesis, biocontrol of fungal growth
   product: surfactin synthetase / competence
   modification: phosphorylation on Ser-1006 [PMID 17218307]
   localization: membrane [PMID 18763711]
- srfAB (BSU_03490): antibiotic synthesis
   product: surfactin synthetase / competence
   modification: phosphorylation on Ser-999 AND Ser-2045 [PMID 17218307]; phosphorylated on Arg-1378 [PMID 22517742]
   localization: membrane [PMID 18763711]
- srfAC (BSU_03510): antibiotic synthesis
   product: surfactin synthetase / competence
   modification: phosphorylation on Ser-1003 [PMID 17218307]
   localization: cell membrane [PMID 18763711]
- srfAD (BSU_03520): antibiotic synthesis
   product: surfactin synthetase / competence
   localization: cytoplasm (according to Swiss-Prot)
- sweC (BSU_24940): control of cwlO activity in peptidoglycan elongation
   product: cofactor of the ftsE-ftsX complex
   localization: cell membrane (integral), C-terminal cytoplasmic domain [PMID 31437162]
- sweD (BSU_24930): control of cwlO activity in peptidoglycan elongation
   product: cofactor of the ftsE-ftsX complex
   localization: cell membrane (integral), C-terminal cytoplasmic domain [PMID 31437162]
- swrA (BSU_35230): control of degU activity
   product: swarming motility protein
   reaction: interacts with the N-terminal domain of degU to control the activity of degU [PMID 22496484]
   localization: cytoplasm (according to Swiss-Prot)
- swrB (BSU_16480): control of sigD activity
   localization: membrane-proximal (Spotty) [PMID 16479537]; membrane [PMID 26244495]; localizes as puncta at the membrane in numbers fewer than that of flagellar basal bodies [PMID 34124944]
- swrC (BSU_06710): swarming motility
   product: surfactin exporter
   localization: membrane [PMID 18763711]
- swrD (BSU_16299): swarming
   product: swarming protein
- tmcAL (BSU_15060): acetylation of elongator tRNAMet
   product: tRNAMet cytidine acetate ligase
   reaction: acetylation of the first position of the anticodon (position 34) of elongator tRNAMet [PMID 30150682]; acetate + ATP + cytidine34 in elongator tRNAMet => AMP + diphosphate + N4-acetylcytidine34 in elongator tRNAMet (according to UniProt)
- walH (BSU_40390): control of cell wall metabolism
   product: negative effector of walK
   localization: cell membrane (according to UniProt), spotty close to the membrane [PMID 21219466]
- whiA (BSU_34750): control of Z ring asembly and chromosome segregation
   product: Cell division protein
   reaction: in Enterococcus faecalis: transcription repressor of the yvcJ-glmR-whiA operon [PMID 38512984]
   localization: localizes to the nucleoid [PMID 24097947]
- yaaR (BSU_00300): unknown
- yabR (BSU_00630): unknown
- yeaC (BSU_06330): unknown
- yeaD (BSU_06340): unknown
   modification: phosphorylated on Arg-250 [PMID 31221751]
- yebA (BSU_06350): unknown
   localization: cell membrane (according to UniProt)
- yjcN (BSU_11920): unknown
- ylxF (BSU_16260): unknown
- ymfI (BSU_16870): modification of efp
   product: efp-5 aminopentanone reductase
   reaction: reduction of efp-5 aminopentanone to efp-5 aminopentanol [PMID 28787546]
   cofactors: NADPH [PMID 28787546]
- ynbB (BSU_17440): modification of efp
   product: putative C-S lyase
   cofactors: PLP (according to UniProt)
- yolB (BSU_21530): unknown
   localization: extracellular (signal peptide) [PMID 18957862]
- yopQ (BSU_20800): unknown
- ytlQ (BSU_29950): unknown
- yvcJ (BSU_34770): required for the expression of late competence genes
   product: GTPase
   reaction: binds and hydrolyzes nucleotides, required for the expression of late competence genes (comK, comS) [PMID 19074378]
   localization: can be localized in the cell either as a helical-like pattern or as foci close to the poles and the septa depending on growth phase and on growth medium [PMID 21709426]
- yvpB (BSU_34940): unknown
